Cytokinetic bridge;Golgi apparatus
Organism: Homo sapiens
Source: HPA subcellular, additional location

Members (2):
1. FCGBP, MYOM3